Munz2009_Zombie_SIZRQ (BioModels MODEL1008060002)

This is the model with latent infection and quarantine described in the article:
When zombies attack!: Mathematical modelling of an outbreak of zombie infection
P. Munz, I. Hudea, J. Imad and R.J. Smith?, in Infectious Disease Modelling Research Progress 2009, chapter 4, pp 133-150. Editors: Jean Michel Tchuenche and C. Chiyaka; Nova Science Publishers, Inc., NY, USA. ISBN: 978-1-60741-347-9
Abstract:
Zombies are a popular figure in pop culture/entertainment and they are usually portrayed as being brought about through an outbreak or epidemic. Consequently, we model a zombie attack, using biological assumptions based on popular zombie movies. We introduce a basic model for zombie infection, determine equilibria and their stability, and illustrate the outcome with numerical solutions. We then refine the model to introduce a latent period of zombification, whereby humans are infected, but not infectious, before becoming undead. We then modify the model to include the effects of possible quarantine or a cure. Finally, we examine the impact of regular, impulsive reductions in the number of zombies and derive conditions under which eradication can occur. We show that only quick, aggressive attacks can stave off the doomsday scenario: the collapse of society as zombies overtake us all.
Originally created by libAntimony v1.4 (using libSBML 3.4.1)

Compartments: environment (size 1)

Species
- Susceptible: symbol S
- Infected: symbol I; initial 0
- Zombie: symbol Z; initial 0
- Removed: symbol R; initial 0
- Quarantined: symbol Q; initial 0

Reactions
1. birth: (nothing) => Susceptible
   rate = p
2. death_healthy: Susceptible => Removed
   rate = delta * S
3. infection: Susceptible => Infected
   modifier: Zombie (raises the rate)
   rate = beta * S * Z
4. quarantine_infected: Infected => Quarantined
   rate = kappa * I
5. quarantine_zombies: Zombie => Quarantined
   rate = sigma * Z
6. death_quarantined: Quarantined => Removed
   rate = gamma * Q
7. natural_death_infected: Infected => Removed
   rate = delta * I
8. zombification_infected: Infected => Zombie
   rate = rho * I
9. resurrection: Removed => Zombie
   rate = zeta * R
10. destruction: Zombie => Removed
   modifier: Susceptible (raises the rate)
   rate = alpha * S * Z

Rules and equations
- p = S * delta

Parameters
N (starting Population) = 500 individuals(thousands); delta = 0.0001 per day; beta = 0.0095 per day per thousand individuals; kappa = 0.0001 per day; sigma = 0.0001 per day; gamma = 0.0001 per day; rho = 0.05 per day; zeta = 0.0001 per day; alpha = 0.005 per day per thousand individuals

Initial assignments
- S = N